Acyl-CoA desaturase 1 (OLE1, YGL055W, UniProt P21147); also called Fatty acid desaturase 1, Stearoyl-CoA desaturase 1

Organism: Saccharomyces cerevisiae S288C
EC: 1.14.19.1
Location: Endoplasmic reticulum membrane; Multi-pass membrane protein (Probable)
General function: Involved in stearoyl-CoA 9-desaturase activity
Specific function: Utilizes O(2) and electrons from the reduced cytochrome b(5) domain to catalyze the insertion of a double bond into a spectrum of fatty acyl-CoA substrates (Probable)

Reactions:
Palmityl-CoA + NADPH + hydron + oxygen => water + NADP + hexadec-2-enoyl-CoA
stearoyl-CoA + NADPH + hydron + oxygen => water + NADP + oleoyl-CoA

Pathways:
Biosynthesis of unsaturated fatty acids (PW002403); Biosynthesis of unsaturated fatty acids (ec01040)

Metabolites:
NADPH; NADP; hexadec-2-enoyl-CoA; palmitoyl-CoA; stearoyl-CoA; oleoyl-CoA; hydron; water; oxygen

Gene Ontology:
Component: endoplasmic reticulum; cell part; organelle; membrane; membrane-bounded organelle; intracellular membrane-bounded organelle
Function: binding; ion binding; cation binding; metal ion binding; oxidoreductase activity, acting on paired donors, with incorporation or reduction of molecular oxygen; transition metal ion binding; oxidoreductase activity, acting on paired donors, with oxidation of a pair of donors resulting in the reduction of molecular oxygen to two molecules of water; iron ion binding; stearoyl-CoA 9-desaturase activity; oxidoreductase activity; heme binding; catalytic activity
Process: lipid metabolic process; monocarboxylic acid metabolic process; primary metabolic process; fatty acid metabolic process; fatty acid biosynthetic process; oxidation reduction; organic acid metabolic process; oxoacid metabolic process; metabolic process; carboxylic acid metabolic process; cellular metabolic process

References:
PMID 1978720, PMID 9234674, PMID 9169869, PMID 16847258